Reaction catalysed:
- Autocatalytically cleaves itself from the polyprotein of the foot-and-mouth disease virus by hydrolysis of a Lys-|-Gly bond, but then cleaves host cell initiation factor eIF-4G at bonds -Gly-|-Arg- and -Lys-|-Arg-

Swiss-Prot proteins (12 in 12 organisms):
- Foot-and-mouth disease virus (isolate -/Azerbaijan/A22-550/1965 serotype A) (FMDV): P49303
- Foot-and-mouth disease virus (isolate -/Brazil/C3Indaial/1971 serotype C) (FMDV): P03310
- Foot-and-mouth disease virus (isolate -/Germany/A5Westerwald/1951 serotype A) (FMDV): P03307
- Foot-and-mouth disease virus (isolate -/Germany/C1Oberbayen/1960 serotype C) (FMDV): P15072
- Foot-and-mouth disease virus (isolate -/Spain/S8c1SantaPau/1970 serotype C) (FMDV): P03311
- Foot-and-mouth disease virus (isolate Bovine/Brazil/A24Cruzeiro/1955 serotype A) (FMDV): P03309
- Foot-and-mouth disease virus (isolate Bovine/United Kingdom/A12Valle119/1932 serotype A) (FMDV): P03308
- Foot-and-mouth disease virus (isolate Swine/Taiwan/OTai/1997 serotype O) (FMDV): Q6PMV1
- Foot-and-mouth disease virus (strain A10/Holland/1961 serotype A) (FMDV): P03306
- Foot-and-mouth disease virus serotype Asia-1 (FMDV): A2I7M2
- Foot-and-mouth disease virus serotype O (FMDV): P03305
- Foot-and-mouth disease virus serotype SAT-2 (FMDV): Q9Q2N9

This is EC 3.4.22.46, L-peptidase.
Class: Hydrolases (EC 3.-.-.-) > Acting on peptide bonds (peptidases) (EC 3.4.-.-) > Cysteine endopeptidases (EC 3.4.22.-)
Comments:
- Best known from foot-and-mouth disease virus, but occurs in other aphthoviruses and cardioviruses.
- Destruction of initiation factor eIF-4G has the effect of shutting off host-cell protein synthesis while allowing synthesis of viral proteins to continue.
- The tertiary structure reveals a distant relationship to papain and, consistent with this, compound E-64 is inhibitory.
- Belongs to peptidase family C28.
